Relations of Homo sapiens OR5AU1 in Comparative Toxicogenomics Database, through Pathway Commons

OR5AU1 is affected by Resveratrol [PMID 23557933]; benzo[a]pyrene [PMID 27901495]; bisphenol F [PMID 31601247]; fulvestrant [PMID 31601247].